Caption: A Schematic illustration of the selective activation and cargo release by TrxR in amine-containing molecules, while monothiols (e.g., GSH) fail to induce activation under the same conditions. B Hydroxyl-functionalized cargo enables efficient activation by GSH. C The 1,2-dithiolane-4-ol scaffold provides a versatile platform for designing redox-responsive molecules with distinct activation mechanisms. Pathway 1 enables TrxR-dependent activation of 1,2-dithiolane derivatives, yet selectivity is strictly governed by molecular architecture. Pathway 2 demonstrates pan-thiol reactivity, with both LMW and protein thiols mediating activation independent of TrxR specificity
Paper: Insights into the activation patterns of 1,2-dithiolane unit in biofunctional molecules. Jintao Zhao, et al. Nat Commun. 2026;17(NA). PMC13128834, F10
Pathway figure: Mechanistic insights into TrxR- and GSH-mediated cargo release
